Interplay between Fanconi anemia and homologous recombination pathways in genome integrity
Interplay between Fanconi anemia and homologous recombination pathways in genome integrity. Johanna Michl, et al. EMBO J. 2016 May 2;35(9):909-923. PMC4865030, F2

(A) ICL‐induced fork stalling recruits the FANCM–FAAP24–MHF1/2 complex, which, in turn, activates ATR signalling. ATR phosphorylates components of the FA core complex (FANCA and FANCE) and FANCI–FANCD2. FA core complex recruitment to damage site leads to FANCI–FANCD2 monoubiquitination and chromatin binding to initiate repair. (B) IR‐induced DNA damage elicits ATM and ATR activation leading to phosphorylation of FANCD2. ATR is required for the efficient monoubiquitination of FANCD2 by the core complex, which triggers cell cycle arrest. (C) Low‐dose (e.g. 0.5 mM) HU treatment elicits ATR activation and FANCD2 binding to MCM2‐7, which limits DNA synthesis. Concomitantly, FANCI also binds the MCM complex to promote dormant origin firing. ATR‐dependent FANCI phosphorylation inhibits dormant origin firing and initiates DNA repair/replication fork restart. FANCD2 also inhibits FANCI‐mediated dormant origin firing, independently of its monoubiquitination status. (D) High‐dose (2–5 mM) HU treatment elicits activation of the classical FA pathway. BRCA1, BRCA2 and monoubiquitinated FANCD2 are recruited to stalled replication forks to protect them from degradation by stabilising RAD51 filaments on single‐stranded DNA.

Text mining of the figure suggests these Homo sapiens genes: FAAP24, TOPBP1, ATR, ATM, RAD51, BRCA1, UBE2T, ID2, BRCA2, BRCD1, MCM3, MCM5, MCM4, MCM7, MCM6, MCM2
Text mining of the figure suggests these Mus musculus genes: Faap24, Topbp1, Atr, Atm, Rad51, Brca1, Ube2t, Id2, Brca2, Mcm3, Mcm5, Mcm4, Mcm7, Mcm6, Mcm2
